Possible Homo sapiens genes, matched automatically to the figure's text: RXFP1, NOS3, NOS2, MMP9
Possible Mus musculus genes, matched automatically to the figure's text: Rxfp1, ac, Nos3, Nos2, Mmp9

Caption: Simazine inhibits testicular Rxfp1 expression, which consequently may limit the intracellular signaling of relaxin in the testis. The compromised relaxin-Rxfp1 signaling is further expected to downregulate the expression of relaxin target genes such as Nos2, Nos3, Vegf, and Mmp9, leading to the inhibition of NO release.
Paper: Disturbed Relaxin Signaling Pathway and Testicular Dysfunction in Mouse Offspring upon Maternal Exposure to Simazine. Ho-Oak Park, et al. PLoS One. 2012;7(9):e44856. PMC3440368, F7
Pathway figure: Disturbed Relaxin Signaling Pathway and Testicular Dysfunction in Mouse Offspring upon Maternal Exposure to Simazine
